Recon3D flux-consistent model: Alanine and aspartate metabolism
Organism: Homo sapiens
13 reactions and 14 genes.

- L-Alanine + Glyoxylate → Pyruvate + Glycine in the mitochondrion. Alanine-Glyoxylate Transaminase (Irreversible), Mitochondrial (EC 2.6.1.44), encoded by AGXT2 or ETNPPL. PMID 15240345, 9038835, 9783918.
- L-Alanine + Glyoxylate → Pyruvate + Glycine in the peroxisome. Alanine-Glyoxylate Transaminase (Irreversible),, Peroxisomal (EC 2.6.1.44), encoded by AGXT. PMID 1703535, 9038835, 9783918.
- H2O + L-Asparagine → L-Aspartate + Ammonium in the mitochondrion. L-Asparaginase, Mitochondrial (EC 3.5.1.1), encoded by ASRGL1. PMID 11984834.
- L-Aspartate + Acetyl Coenzyme A → H+ + CoA + N-Acetyl-L-Aspartate in the mitochondrion. Aspartate N-Acetyltransferase, Mitochondrial (EC 2.3.1.17), no gene assigned. PMID 11279290.
- 2-Oxoglutarate + L-Aspartate ⇌ L-Glutamate + Oxaloacetate in the mitochondrion. Aspartate Transaminase (EC 2.6.1.1), encoded by GOT2. PMID 6930651.
- Oxygen + H2O + D-Aspartate → Hydrogen Peroxide + Ammonium + Oxaloacetate in the peroxisome. D-Aspartate Oxidase, Peroxisomal (EC 1.4.3.1), encoded by DDO or DDO. PMID 12209855, 9820813.
- H2O + N-Acetyl-L-Aspartate → L-Aspartate + Acetate in the cytosol. N-Acetyl-L-Aspartate Amidohydrolase (EC 3.5.1.15), encoded by ASPA or ACY3. PMID 8252036.
- ATP + L-Aspartate + L-Citrulline → H+ + AMP + Diphosphate + L-Arginosuccinic Acid in the cytosol. Argininosuccinate Synthase (EC 6.3.4.5), encoded by ASS1 or ASS1.
- L-Arginosuccinic Acid ⇌ Fumarate + L-Arginine in the cytosol. Argininosuccinate Lyase (EC 4.3.2.1), encoded by ASL. PMID 11747432, 12408190, 3463959.
- H2O + ATP + L-Aspartate + L-Glutamine → H+ + L-Glutamate + AMP + Diphosphate + L-Asparagine in the cytosol. Asparagine Synthase (Glutamine-Hydrolysing) (EC 6.3.5.4), encoded by ASNS or ASNS or ASNS. PMID 2564390, 2886907.
- H2O + L-Asparagine → Ammonium + L-Aspartate in the cytosol. L-Asparagine Amidohydrolase / Cyanoamino Acid Metabolism / Nitrogen Metabolism Ec:3.5.1.1 Ec:3.5.1.38, encoded by ASPG. PMID 4311065, 4894450.
- 2-Oxoglutarate + L-Aspartate ⇌ L-Glutamate + Oxaloacetate in the cytosol. Aspartate Transaminase (EC 2.6.1.1), encoded by GOT1. PMID 2225456, 6930651.
- L-Alanine ⇌ D-Alanine in the cytosol. Alanine Racemase (EC 5.1.1.1), encoded by PLPBP.

Genes: AGXT2, ETNPPL, AGXT, ASS1, ASRGL1, ASNS, GOT2, DDO, ASPA, ACY3, PLPBP, GOT1, ASPG, ASL